# BCHE-C1S complex

Organism: Homo sapiens
Source: CORUM
Cell line: human blood serum
Purification: coimmunoprecipitation; mass spectrometry studies of complexes; pull down; western blot
Reference: PMID 34639003

Butyrylcholinesterase (BChE), an enzyme existing mainly as a glycosylated soluble tetramer, plays an important role in the metabolism of many drugs. Binding studies revealed that BChE interacts with a number of proteins in the human serum. Pull-down studies showed that probably all detected keratin and the immune system proteins bind non-specifically, while proteins, i.e., ApoA-I, clusterin, vitronectin, and serum albumin, seem to bind more specifically to BChE protein.

Subunits (2):
- BCHE (butyrylcholinesterase): Cholinesterase
- C1S (complement C1s): Complement C1s subcomponent

Functions: cholinesterase activity
Drugs: Tacrine was withdrawn from the market in 2013 due to its hepatotoxicity (PMID: 31311169).
